iIS312_Epimastigote: *Arginine and Proline Metabolism
Organism: Trypanosoma cruzi Dm28c
4 reactions and 4 genes.

- L-Arginine + H2O -> L Ornithine C5H13N2O2 + Urea in the peroxisome/glyoxysome. Arginase, encoded by TCDM_00553.
- L-Arginine + ATP C10H12N5O13P3 + TRNA(Arg) -> AMP C10H12N5O7P + L-Arginyl-tRNA(Arg) + Diphosphate in the cytosol. Arginyl-tRNA synthetase (EC 6.1.1.19), encoded by TCDM_04526. KEGG R03646; MetaNetX MNXR95950. Closed in the default model.
- 1-Pyrroline-5-carboxylate + 2 H+ + Nicotinamide adenine dinucleotide phosphate - reduced <-> Nicotinamide adenine dinucleotide phosphate + L-Proline in the cytosol. Pyrroline-5-carboxylate reductase (EC 1.5.1.2), encoded by TCDM_02525. Rhea 14111, 14112; KEGG R01251; MetaNetX MNXR102302.
- ATP C10H12N5O13P3 + L-Proline + TRNA(Pro) -> AMP C10H12N5O7P + Diphosphate + L-Prolyl-tRNA(Pro) in the cytosol. Prolyl-tRNA synthetase (EC 6.1.1.15), encoded by TCDM_05295. KEGG R03661; MetaNetX MNXR103208.